MNXR193347: 3-oxoacyl-[acyl-carrier-protein] reductase

Reaction: a 14-methyl-3-oxopentadecanoyl-[acp] + H(+) + NADPH = a (3R)-3-hydroxy-14-methylpentadecanoyl-[acp] + NADP(+)
Mass and charge balanced.
Compounds:
- a 14-methyl-3-oxopentadecanoyl-[acp] (MNXM1133794; metacycM:14-Methyl-3-Oxopentadecanoyl-ACPs), C30H53N3O10PS*2, charge -1, SMILES [*]N[C@@H](COP(=O)([O-])OCC(C)(C)[C@@H](O)C(=O)NCCC(=O)NCCSC(=O)CC(=O)CCCCCCCCCCC(C)C)C([*])=O
- H(+) (MNXM1; mnx:PROTON), H, charge 1, SMILES [H+]
- NADPH (MNXM738702; chebi:57783), C21H26N7O17P3, charge -4, SMILES NC(=O)C1=CN([C@@H]2O[C@H](COP(=O)([O-])OP(=O)([O-])OC[C@H]3O[C@@H](N4C=NC5=C4N=CN=C5N)[C@H](OP(=O)([O-])[O-])[C@@H]3O)[C@@H](O)[C@H]2O)C=CC1
- a (3R)-3-hydroxy-14-methylpentadecanoyl-[acp] (MNXM1133870; metacycM:3-Hydroxy-14-Methylpentadecanoyl-ACPs), C30H55N3O10PS*2, charge -1, SMILES [*]N[C@@H](COP(=O)([O-])OCC(C)(C)[C@@H](O)C(=O)NCCC(=O)NCCSC(=O)C[C@H](O)CCCCCCCCCCC(C)C)C([*])=O
- NADP(+) (MNXM5; chebi:58349), C21H25N7O17P3, charge -3, SMILES NC(=O)C1=CC=C[N+]([C@@H]2O[C@H](COP(=O)([O-])OP(=O)([O-])OC[C@H]3O[C@@H](N4C=NC5=C4N=CN=C5N)[C@H](OP(=O)([O-])[O-])[C@@H]3O)[C@@H](O)[C@H]2O)=C1
EC numbers: 1.1.1.100 (3-oxoacyl-[acyl-carrier-protein] reductase)

The same reaction in each source database:
- MetaCyc RXN-21702: a (3R)-3-hydroxy-14-methylpentadecanoyl-[acp] + NADP+ <= a 14-methyl-3-oxopentadecanoyl-[acp] + NADPH + H+
